Compound: D-Glutamine
KEGG compound C00819
Also called: D-2-Aminoglutaramic acid

## Properties
* Formula: C5H10N2O3
* Exact mass: 146.0691
* Mol weight: 146.14

## Reactions
* L-Glutamine <=> D-Glutamine (R00579, EC 5.1.1.10)
* D-Glutamine + H2O <=> D-Glutamate + Ammonia (R01579, EC 3.5.1.2, 3.5.1.35)
* D-Glutamine <=> D-Glutamyl-peptide (R02959)
* D-Glutamine + D-Glutamyl-peptide <=> Ammonia + 5-D-Glutamyl-D-glutamyl-peptide (R04012, EC 2.3.2.1)

## Pathways
* D-Amino acid metabolism (map00470)
* Metabolic pathways (map01100)

## Classification
* Compounds with biological roles > Peptides > Amino acids > Other amino acids

## Cross-references
* CAS: 5959-95-5
* PubChem: 4077
* PDB-CCD: DGN[PDBj]
* NIKKAJI: J9.211H
